Possible mechanism of central tolerance of thymic T cells induced by H
Helicobacter pylori outer membrane vesicles mediate central tolerance in C57BL/6J mice offspring T cells via maternal-fetal transmission. Yusen Wei, et al. Front Immunol. 2025;16(NA). PMC12037491, F7

Possible mechanism of central tolerance of thymic T cells induced by H.pylori OMVs. (A), During the positive selection phase, crosstalk might occur between the OMV activation pathway and the MHC pathway, which might regulate the stability of CHMP5 protein and promote the development of positively selected T cells. (B), During the negative selection phase, crosstalk might occur between the OMV activation pathway and the TCR signaling pathway to promote T cell apoptosis. *P < 0.05, ** P < 0.01, *** P < 0.001, ns: no significance

Candidate Homo sapiens genes, from OCR of the figure and alias matching: APC, TRAF6, USP8, CHMP5, ZAP70, GRB2
